# GlpR regulon

Organism: Desulfovibrio desulfuricans G20
Source: RegPrecise 3
Regulator type: Transcription factor
Size: 4 genes in 1 operons
Method: comparative genomics reconstruction; positions are relative to the first gene's start codon

Regulated operons:
- glpR-glpD-glpF-glpK. Sites: GGTGACATATGTTCAT at -363 (score 5.3); GTGAACATATGTTAAA at -344 (score 4.9). Genes: glpR (Dde_0407): Glycerol utilization transcriptional regulator, DeoR family; glpD (Dde_0408): Aerobic glycerol-3-phosphate dehydrogenase (EC 1.1.5.3); glpF (Dde_0409): Glycerol uptake facilitator protein; glpK (Dde_0410): Glycerol kinase (EC 2.7.1.30).

Biological process: Glycerol utilization
Effector: Glycerol 3-phosphate
Regulator family: DeoR
Regulator locus tag: Dde_0407
Regulog: GlpR - Desulfovibrionales
